Regulated entity: OCA2
Type: protein
Organism: Homo sapiens
Identifier: Q04671
Protein name: P protein

Curated causal relations that act on it:
- HLTF (DNA-dependent ATPase/E3 ubiquitin-protein ligase HLTF) increases the expression of OCA2 by transcriptional regulation (indirect).
  Evidence (PMID 22234890; Homo sapiens, melanocyte): The SNP rs12913832 has strong statistical association with human pigmentation. It is located within an intron of the nonpigment gene HERC2, 21 kb upstream of the pigment gene OCA2, and the region surrounding rs12913832 is highly conserved among animal species.In darkly pigmented human melanocytes carrying the rs12913832 T-allele, we detected binding of the transcription factors HLTF, LEF1, and MITF to the HERC2 rs12913832 enhancer, and a long-range chromatin loop between this enhancer and the OCA2 promoter that leads to elevated OCA2 expression.
- LEF1 (Lymphoid enhancer-binding factor 1) increases the expression of OCA2 by transcriptional regulation (indirect).
  Evidence (PMID 22234890; Homo sapiens): the SNP rs12913832 has strong statistical association with human pigmentation. It is located within an intron of the nonpigment gene HERC2, 21 kb upstream of the pigment gene OCA2, and the region surrounding rs12913832 is highly conserved among animal species.In darkly pigmented human melanocytes carrying the rs12913832 T-allele, we detected binding of the transcription factors HLTF, LEF1, and MITF to the HERC2 rs12913832 enhancer, and a long-range chromatin loop between this enhancer and the OCA2 promoter that leads to elevated OCA2 expression.
- MITF (Microphthalmia-associated transcription factor) increases the expression of OCA2 by transcriptional regulation (indirect).
  Evidence (PMID 22234890; Homo sapiens, melanocyte): the SNP rs12913832 has strong statistical association with human pigmentation. It is located within an intron of the nonpigment gene HERC2, 21 kb upstream of the pigment gene OCA2, and the region surrounding rs12913832 is highly conserved among animal species.In darkly pigmented human melanocytes carrying the rs12913832 T-allele, we detected binding of the transcription factors HLTF, LEF1, and MITF to the HERC2 rs12913832 enhancer, and a long-range chromatin loop between this enhancer and the OCA2 promoter that leads to elevated OCA2 expression.